# ATP:D-erythronate 4-phosphotransferase
KEGG reaction R11803

Equation
ATP + D-Erythronate <=> ADP + 4-Phospho-D-erythronate

Compounds
- ATP (C00002, C10H16N5O13P3)
- ADP (C00008, C10H15N5O10P2)
- 4-Phospho-D-erythronate (C03393, C4H9O8P)
- D-Erythronate (C21593, C4H8O5)

Substrate-product pairs
- ATP / ADP (RC00002)
- 4-Phospho-D-erythronate / D-Erythronate (RC00017)

Enzymes
- D-erythronate 4-kinase (EC 2.7.1.220)

Orthologs
- D-threonate/D-erythronate kinase (dtnK, denK, K22129)

Cross-references
- RHEA: 52395
